Houge-Janssens syndrome
KEGG disease H02632
Category: Congenital malformation

Houge-Janssens syndrome (HJS) is PP2A-related neurodevelopmental disorder. PP2A enzymes play essential regulatory roles in cellular signalling and physiology, including in brain function and development. It has been known for decades that PP2A dysregulation results in neurodegenerative disorders in the aging brain. Recently, It has been reported that mutations in several PP2A subunits cause rare neurodevelopmental disorders, such as NEDLBA and autosomal dominant intellectual developmental disorders (MRD).

[Genes]
  (HJS1/MRD35) PPP2R5D (protein phosphatase 2 regulatory subunit B'delta)
  (HJS2/MRD36) PPP2R1A (protein phosphatase 2 scaffold subunit Aalpha)
  (HJS3/NEDLBA) PPP2CA (protein phosphatase 2 catalytic subunit alpha)
  (HJS4) PPP2R5C (protein phosphatase 2 regulatory subunit B'gamma)

[Pathways]
  PI3K-Akt signaling pathway (hsa04151)
  Cell cycle (hsa04110)

[Networks]
  Chromosome cohesion and segregation (nt06512)
  PI3K signaling (nt06530)

[Parent group]
  Autosomal dominant intellectual developmental disorder

[Subgroups]
  Neurodevelopmental disorder and language delay with structural brain abnormalities (NEDLBA)

[Classification]
  Human diseases in ICD-11 classification > 20 Developmental anomalies > LD90  Conditions with disorders of intellectual development as a relevant clinical feature
  Pathway-based classification of diseases > Signal transduction > nt06530  PI3K signaling
  Pathway-based classification of diseases > Cellular process > nt06512  Chromosome cohesion and segregation

[Cross-references]
  ICD-11: LD90.Y
  OMIM: 616355 616362 618354 621185

[References]
  Verbinnen I et al. Protein Phosphatase 2A (PP2A) mutations in brain function, development, and neurologic disease. Biochem Soc Trans 49:1567-1588 (2021) doi:10.1042/BST20201313
  Houge G et al. B56delta-related protein phosphatase 2A dysfunction identified in patients with intellectual disability. J Clin Invest 125:3051-62 (2015) PMID:26168268 [HJS1 HJS2]
  Reynhout S et al. De Novo Mutations Affecting the Catalytic C alpha Subunit of PP2A, PPP2CA, Cause Syndromic Intellectual Disability Resembling Other PP2A-Related Neurodevelopmental  Disorders. Am J Hum Genet 104:139-156 (2019) PMID:30595372 [HJS3]
  Verbinnen I et al. Pathogenic de novo variants in PPP2R5C cause a neurodevelopmental disorder within the Houge-Janssens syndrome spectrum. Am J Hum Genet 112:554-571 (2025) PMID:39978342 [HJS4]
